Organism: Sinorhizobium fredii (strain NBRC 101917 / NGR234)

Member: FeMo cofactor biosynthesis protein NifB, gene nifB (NGR_a01270), UniProt Q53205, EC 4.-.-.-
  Cofactors: [4Fe-4S] cluster
  Function: Involved in the biosynthesis of the iron-molybdenum cofactor (FeMo-co or M-cluster) found in the dinitrogenase enzyme of the nitrogenase complex in nitrogen-fixing microorganisms. NifB catalyzes the crucial step of radical SAM-dependent carbide insertion that occurs concomitant with the insertion of a 9th sulfur and the rearrangement/coupling of two [4Fe-4S] clusters into a [8Fe-9S-C] cluster, the precursor to the M-cluster.
  Evidence for the pathway: by similarity
Member: Nitrogenase iron-molybdenum cofactor biosynthesis protein NifE, gene nifE (NGR_a01100), UniProt P55673
  Function: This protein may play a role in the biosynthesis of the prosthetic group of nitrogenase (FeMo cofactor).
Member: Nitrogenase iron-molybdenum cofactor biosynthesis protein NifN, gene nifN (NGR_a01090), UniProt P55674
  Function: This protein may play a role in the biosynthesis of the prosthetic group of nitrogenase (FeMo cofactor).

Pathway: Fe-Mo cofactor biosynthesis (cofactor biosynthesis) in Sinorhizobium fredii (strain NBRC 101917 / NGR234).
